Glycolysis in Staphylococcus carnosus (strain TM300)

Class: Carbohydrate degradation

Sub-pathway: D-glyceraldehyde 3-phosphate and glycerone phosphate from D-glucose
Step 3 of 4: ATP-dependent 6-phosphofructokinase, gene pfkA (Sca_1304), UniProt B9DN94, EC 2.7.1.11
  beta-D-fructose 6-phosphate + ATP = beta-D-fructose 1,6-bisphosphate + ADP + H(+) [RHEA:16109]
  Cofactors: Mg(2+)
  Regulation: Allosterically activated by ADP and other diphosphonucleosides, and allosterically inhibited by phosphoenolpyruvate.
  Location: Cytoplasm
  Function: Catalyzes the phosphorylation of D-fructose 6-phosphate to fructose 1,6-bisphosphate by ATP, the first committing step of glycolysis.
  Evidence for the pathway: by sequence model
Step 4 of 4: Fructose-bisphosphate aldolase class 1, gene fda (Sca_2144), UniProt Q07159, EC 4.1.2.13
  beta-D-fructose 1,6-bisphosphate = D-glyceraldehyde 3-phosphate + dihydroxyacetone phosphate [RHEA:14729]

Sub-pathway: pyruvate from D-glyceraldehyde 3-phosphate
Step 2 of 5: Phosphoglycerate kinase, gene pgk (Sca_0425), UniProt B9DJJ6, EC 2.7.2.3
  (2R)-3-phosphoglycerate + ATP = (2R)-3-phospho-glyceroyl phosphate + ADP [RHEA:14801]
  Location: Cytoplasm
  Evidence for the pathway: by sequence model
Step 3 of 5: 2,3-bisphosphoglycerate-dependent phosphoglycerate mutase, gene gpmA (Sca_1912), UniProt B9DL85, EC 5.4.2.11
  (2R)-2-phosphoglycerate = (2R)-3-phosphoglycerate [RHEA:15901]
  Evidence for the pathway: by sequence model
Step 4 of 5: Enolase, gene eno (Sca_0428), UniProt B9DJJ9, EC 4.2.1.11
  (2R)-2-phosphoglycerate = phosphoenolpyruvate + H2O [RHEA:10164]
  Cofactors: Mg(2+)
  Location: Cytoplasm. Secreted. Cell surface
  Function: Catalyzes the reversible conversion of 2-phosphoglycerate (2-PG) into phosphoenolpyruvate (PEP). It is essential for the degradation of carbohydrates via glycolysis.
  Evidence for the pathway: by sequence model
